Air Pollutants
Drosophila melanogaster, Comparative Toxicogenomics Database, MeSH D000393

Air Pollutants results in increased expression of mRNA:
- Cyp4d2, Yp1 (PMID 32778582)
